Pathway figure: Integrated Analysis Reveals S100a8/a9 Regulates Autophagy and Apoptosis through the MAPK and PI3K-AKT Signaling Pathway in the Early Stage of Myocardial Infarction
Paper: Integrated Analysis Reveals S100a8/a9 Regulates Autophagy and Apoptosis through the MAPK and PI3K-AKT Signaling Pathway in the Early Stage of Myocardial Infarction. Weijue Yi, et al. Cells. 2022 Jun;11(12):1911. PMC9221389, F8
Candidate Homo sapiens genes, from OCR of the figure and alias matching: MAP3K8, CD14, MAPKAPK2, JUN, NGF, HSPA1B, MAPT, EGFR, SRF, MAPK7, AKT1, MAPK10, MYC, MAP3K14, MAP2K2, RAC2, RRAS2, PRKACA, AKT3, AKT2, AGER
Candidate Mus musculus genes, from OCR of the figure and alias matching: Map3k8, Cd14, Mapkapk2, Jun, Ngf, Hspa1b, Mapt, Egfr, Srf, Mapk7, Akt1, Mapk10, Myc, Map3k14, Map2k2, Rac2, Rras2, Prkaca, Akt3, Akt2, Ager

Caption: Protein–Protein Interaction Networks (PPI) prediction. The PPI network between the MAPK-signaling-pathway-related genes (A); PI3K-AKT-signaling-pathway-related genes (B); and S100a8, S100a9, and their receptor TLR4. The node size represents the connectivity degree, and the closer to center, the more critical it is.
